Reaction: H2O + N6-Acetyl-LL-2,6-diaminoheptanedioate <-> Acetate + LL-2,6-Diaminoheptanedioate (SABIO-RK)